Level of organisation: Individual
Component: process feeding behavior (NBO:0000079), action decreased
Upstream events: Induction, Somatic muscle paralysis; Induction, pharyngeal muscle paralysis; Increased, Neuronal synaptic inhibition; Increased, extracellular serotonin; Increased, stimulation of brain serotonin 5-HT1a, 5-HT2c receptors
Downstream events: Increased Mortality; Increase, Mortality
Taxa (evidence): Animals (high)
Life stages: All life stages (moderate)
Sex: Unspecific (high)

Name: Inhibition, Feeding
Key event 1016, AOP-Wiki

Part of:
- Ionotropic gamma-aminobutyric acid receptor activation mediated neurotransmission inhibition leading to mortality (AOP 160, as key event)
- Glutamate-gated chloride channel activation leading to neurotransmission inhibition associated mortality (AOP 161, as key event)
- Neuron defect induced early behavioral change (AOP 471, as adverse outcome)
- Inhibition, 5-hydroxytryptamine transporter (5-HTT; SERT) leads to Inhibition, Feeding (AOP 568, as adverse outcome)

How it works:
Inhibition of feeding is caused by appetite suppression from brain signals, a reduced ability to capture prey, increased lethargy, and reduction in locomotion activity (McDonald 2017).

How it is measured or detected:
Inhibition of feeding is measured in the short-term by decreased consumption of available food by weight of food ingested, and for extended periods by decreased weight gain or weight loss.

Taxonomic applicability:
Life Stage: All life stages.
Sex: Applies to both males and females.
Taxonomic: Animals.

References:
McDonald, M.D. 2017. An AOP analysis of selective serotonin reuptake inhibitors (SSRIs) for fish. Comparative Biochemistry and Physiology, Part C-Toxicology and Pharmacology 197: 19–31.
NOTE: Italics indicate edits from John Frisch January 2025.